Organism: Homo sapiens
Source: UniProt family, family

Members (4):
1. SYNPR, SYP, SYPL1, SYPL2

Category: Synaptophysin/synaptobrevin